Regulon: HrcA regulon
Species: Mycobacterium flavescens PYR-GCK
Database: RegPrecise 3
Biological process: Heat shock response
Effector: Heat shock
Regulator family: HrcA
Regulator locus tag: Mflv_2701
Regulog: HrcA - Mycobacteriaceae
Regulator type: Transcription factor
Regulation mode: repressor
Size: 5 genes in 4 operons
Method: comparative genomics reconstruction; positions are relative to the first gene's start codon

Regulated operons:
Operon COG2331
  Site: CTAGCACTTGAGCCGCTAGAGTGCTAA at -53 (score 6.8)
  COG2331 (Mflv_1895): Conserved hypothetical protein
Operon hsp18
  Site: CTGGCACTCTCCTATCTCGAGTGCTAA at -99 (score 6.8)
  hsp18 (Mflv_1805): Small heat shock protein 18
Operon groS-groL
  Site: CTAGCACTCTCGTGTATAGAGTGCTAG at -133 (score 7)
  groS (Mflv_4925): Heat shock protein 60 family co-chaperone GroES
  groL (Mflv_4924): Heat shock protein 60 family chaperone GroEL
Operon groL2
  Sites: CTTGCACTCGCCCTGGTCGAGTGCTAA at -174 (score 6.9); TTGGCACTCGCGACCAGTGAGTGCTAG at -139 (score 6.6)
  groL2 (Mflv_0141): Heat shock protein 60 family chaperone GroEL
